Candidate Homo sapiens genes, from OCR of the figure and alias matching: APC, MIR1246, CTNNB1, DANCR, MIR612, LRP6, LRP5

Caption: The diverse regulatory mechanisms of ncRNAs on Wnt signaling pathway. (A) Let7b can target and silence FZD4 expression. (B) miR-148a can inhibit the expression of ACVR1 to block the formation of Wnt-FZD-LRP5/6 receptor complex. (C) miR-1246 can directly suppress AXIN2 and GSK3β expression. (D) miR-200a can silence the expression of β-catenin. (E) miR-214 can deplete β-catenin expression. (F) miR-612 can indirectly decrease the nuclear accumulation of β-catenin. (G) miR-181 can enhance TCF activity by decreasing its inhibitor NLK. (H) Let-7a can directly silence TCF4. (I) lnc-β-Catm can lead to the methylation of β-catenin, enhancing the stability of β-catenin protein. (J) lncRNA-DANCR can bind to 3′-UTR of β-catenin to increase its expression by preventing β-catenin from depletion by miR-214 and miR-320a. (K) lnc-TCF7 can recruit SWI/SNF complex to TCF7 promoter and further elevate the activation of TCF7.
Paper: The Diverse Mechanisms of miRNAs and lncRNAs in the Maintenance of Liver Cancer Stem Cells. Jing Zhao, et al. Biomed Res Int. 2018;2018:8686027. PMC5977062, F1
Pathway figure: Diverse regulatory mechanisms of ncRNAs on Wnt signaling pathway
